N-acetylserotonin
Macaca fascicularis, Comparative Toxicogenomics Database, MeSH C006389

N-acetylserotonin binds to protein:
- MT3 (PMID 20519847)
